Xenon Xe 133 (JAN/USP/INN)
KEGG drug D06339
Also called: Xenon (133Xe)

[Properties]
Formula: Xe
Exact mass: 132.9059
Mol weight: 131.29

[Efficacy]
Diagnostic aid, Radioactive agent

[Classification]
Anatomical Therapeutic Chemical (ATC) classification > V VARIOUS > V04 DIAGNOSTIC AGENTS > V04C OTHER DIAGNOSTIC AGENTS > V04CX Other diagnostic agents > V04CX12 Xenon
Anatomical Therapeutic Chemical (ATC) classification > V VARIOUS > V09 DIAGNOSTIC RADIOPHARMACEUTICALS > V09E RESPIRATORY SYSTEM > V09EX Other respiratory system diagnostic radiopharmaceuticals > V09EX03 Xenon (133Xe) gas

[Comment]
ATC code: V04CX12 V09EX03
Chemical structure group: DG00799
Product (DG00799): D01901<JP> D06339<US> D12496<US>

[Cross-references]
CAS: 14932-42-4
PubChem: 47207996
